Ortholog: senescence-specific cysteine protease
KEGG ortholog K29015
Symbol: SAG12
EC: 3.4.22.-

Genes in model organisms:
- Arabidopsis thaliana (thale cress): AT1G29080, AT1G29090, AT2G27420, AT2G34080, AT3G49340, SAG12
- Oryza sativa japonica (Japanese rice): 107276017, 107277438, 4346934, 4347860
